Apoptosis Network (SBML model, repository sybila/biodivine-boolean-models) (part 2 of 2)

Publication: PMID 19422837

To understand the design principles of the molecular interaction network associated with the irreversibility of cell apoptosis and the stability of cell surviving, we constructed a Boolean network integrating both the intrinsic and extrinsic pro-apoptotic pathways with pro-survival signal transduction pathways. We performed statistical analyses of the dependences of cell fate on initial states and on input signals. The analyses reproduced the well-known pro- and anti-apoptotic effects of key external signals and network components. We found that the external GF signal by itself did not change the apoptotic ratio from randomly chosen initial states when there is no external TNF signal, but can significantly offset apoptosis induced by the TNF signal. While a complete model produces the expected irreversibility of the apoptosis process, alternative models missing one or more of four selected inter-component connections indicate that the feedback loops directly involving the caspase 3 are essential for maintaining irreversibility of apoptosis. The feedback loops involving P53 showed compensating effects when those involving caspase 3 have been removed. The GF signal significantly increases the stability of the surviving states of the network. The apoptosis network seems to use different modules by design to control the irreversibility of the apoptosis process and the stability of the surviving states. Such a design may accommodate the needed plasticity for the network to adapt to different cellular environments: depending on the strength of external pro-surviving signals, apoptosis can be induced either easily or difficultly by pro-apoptotic signal of varying strengths, but proceed with invariable irreversibility.

- p53 [cytosol]: symbol S_32; initial 0; levels 0-1. Tumor protein p53[Homo sapiens(human)]
- PI3K [cytosol]: symbol S_33; initial 0; levels 0-1. Phosphatidylinositol-4,5-bisphosphate 3-kinase, catalytic subunit alpha [Homo sapiens(human)]
- BAD [cytosol]: symbol S_34; initial 0; levels 0-1. BCL2-associated agonist of cell death [Homo sapiens (human)]
- APC [cytosol]: symbol S_35; initial 0; levels 0-1. This node represents the apoptosome complex [1]. Information about the apoptosome at (http://www.ncbi.nlm.nih.gov/mesh/?term=apoptosome).
- Mdm2 [cytosol]: symbol S_36; initial 0; levels 0-1. MDM2 oncogene, E3 ubiquitin protein ligase [Homo sapiens (human)]
- Cas12 [cytosol]: symbol S_37; initial 0; levels 0-1. Caspase 12(gene/pseudogene) [Homo sapiens
- IAP [cytosol]: symbol S_38; initial 0; levels 0-1. baculoviral IAP repeat-containing 2 (BIRC2) UniProt Accession ID: Q13490 baculoviral IAP repeat-containing 3 (BIRC3) UniProt Accession ID: Q13489 baculoviral IAP repeat-containing 4 (BIRC4)
- Cas9 [cytosol]: symbol S_39; initial 0; levels 0-1. Caspase 9, apoptosis-related cysteine peptidase [Homo sapiens
- BID [cytosol]: symbol S_40; initial 0; levels 0-1. BH3 interacting domain death agonist [Homo sapiens (human)] UniProt Accession ID: P55957
- FADD [cytosol]: symbol S_41; initial 0; levels 0-1. Fas (TNFRSF6)-associated via death domain [Homo sapiens(human)] Uniprot ID: Q13158

Logical rules
- PIP3 [cytosol]: level 1 if S_33 = 1 and S_6 = 1 and not (S_4 = 1); otherwise 0
   inputs: PTEN [cytosol] (inhibits), PI3K [cytosol] (activates), PIP2 [cytosol] (activates)
   PI3K and pip2 are both required to activate pip3. PTEN inhibits pip3 and is dominant over all activators [1].
- GFR [cytosol]: level 1 if S_25 = 1; otherwise 0
   inputs: GF [extracellular] (activates)
   GF activates GFR [1].
- Cas7 [cytosol]: level 1 if S_28 = 1 and not (S_38 = 1) or S_35 = 1 and not (S_38 = 1); otherwise 0
   inputs: IAP [cytosol] (inhibits), Cas8 [cytosol] (activates), APC [cytosol] (activates)
   Caspase 7 is activated by APC or caspase 8. IAP is a negative regulator of caspase 7 and is dominant over both activators [1].
- PTEN [cytosol]: level 1 if S_32 = 1; otherwise 0
   inputs: p53 [cytosol] (activates)
   p53 activates PTEN [1].
- TNFR2 [cytosol]: level 1 if S_29 = 1; otherwise 0
   inputs: TNF [extracellular] (activates)
   TNF activates TNFR2 [1].
- PIP2 [cytosol]: level 1 if S_2 = 1; otherwise 0
   inputs: GFR [cytosol] (activates)
   GFR activates PIP2 [1].
- Apaf1 [cytosol]: level 1 if S_32 = 1; otherwise 0
   inputs: p53 [cytosol] (activates)
   p53 activates Apaf1 [1].
- TRAF2 [cytosol]: level 1 if S_5 = 1 or S_17 = 1; otherwise 0
   inputs: RIP [cytosol] (activates), TNFR2 [cytosol] (activates)
   TNFR2 activates TRAF2 [1].  RIP activates TRAF2.
- TRAF [cytosol]: level 1 if S_13 = 1; otherwise 0
   inputs: TRADD [cytosol] (activates)
   TRADD activates TRAF [1].
- TNFR1 [cytosol]: level 1 if S_29 = 1; otherwise 0
   inputs: TNF [extracellular] (activates)
   TNFR1 is activated by TNF [1].
- MEKK1 [cytosol]: level 1 if S_17 = 1; otherwise 0
   inputs: RIP [cytosol] (activates)
   RIP activates Mekk1 [1].
- IKK [cytosol]: level 1 if S_19 = 1 and not (S_26 = 1) or S_23 = 1 and not (S_26 = 1); otherwise 0
   inputs: AKT [cytosol] (activates), NIK [cytosol] (activates), A20 [cytosol] (inhibits)
   AKT and NIK each activate IKK, while A20 inhibits IKK and is dominant over both activators [1].
- TRADD [cytosol]: level 1 if S_10 = 1; otherwise 0
   inputs: TNFR1 [cytosol] (activates)
   TNFR1 activates TRADD [1].
- cFLIP [cytosol]: level 1 if S_9 = 1; otherwise 0
   inputs: TRAF [cytosol] (activates)
   TRAF activates cFLIP [1].
- Mito [cytosol]: level 1 if S_40 = 1 and not (S_24 = 1); otherwise 0
   inputs: BID [cytosol] (activates), BclX [cytosol] (inhibits)
   BID activates Mito, while BclX deactivates Mito and is dominant over BID [1].
- IkB [cytosol]: level 1 if S_22 = 1 and not (S_12 = 1); otherwise 0
   inputs: IKK [cytosol] (inhibits), NFkB [cytosol] (activates)
   NFkB activates ikb and IKK deactivates ikb and is dominant over the effect of NFkB [1].
- RIP [cytosol]: level 1 if S_13 = 1; otherwise 0
   inputs: TRADD [cytosol] (activates)
   TRADD activates RIP [1].
- JNK [cytosol]: level 1 if S_21 = 1; otherwise 0
   inputs: JNKK [cytosol] (activates)
   JNKK activates JNK [1].
- NIK [cytosol]: level 1 if S_8 = 1; otherwise 0
   inputs: TRAF2 [cytosol] (activates)
   TRAF2 activates NIK [1].
- DNADamageEvent [cytosol]: level 1 if S_27 = 1; otherwise 0
   inputs: Cas3 [cytosol] (activates)
   Cas3 activates DNADamage [1].
- JNKK [cytosol]: level 1 if S_11 = 1 and not (S_23 = 1); otherwise 0
   inputs: AKT [cytosol] (inhibits), MEKK1 [cytosol] (activates)
   MEKK1 activates JNKK, while AKT inhibits JNKK and is dominant over MEKK1 [1].
- NFkB [cytosol]: level 1 if not (S_16 = 1); otherwise 0
   inputs: IkB [cytosol] (inhibits)
   IkB inactivates NFkB [1].
- AKT [cytosol]: level 1 if S_1 = 1; otherwise 0
   inputs: PIP3 [cytosol] (activates)
   PIP3 activates Akt [1, 2].
- BclX [cytosol]: level 1 if S_22 = 1 and not (S_32 = 1 or S_34 = 1); otherwise 0
   inputs: NFkB [cytosol] (activates), BAD [cytosol] (inhibits), p53 [cytosol] (inhibits)
   NFkB activates BclX, while both BAD and p53 are inhibitor s of BclX and are dominant over NfkB [1].
- A20 [cytosol]: level 1 if S_22 = 1; otherwise 0
   inputs: NFkB [cytosol] (activates)
   NFkB inhibits A20 [1].
- Cas3 [cytosol]: level 1 if S_35 = 1 and not (S_38 = 1) or S_31 = 1 and not (S_38 = 1) or S_28 = 1 and not (S_38 = 1); otherwise 0
   inputs: IAP [cytosol] (inhibits), Cas8 [cytosol] (activates), Cas6 [cytosol] (activates), APC [cytosol] (activates)
   APC, Cas6, and Cas8 can each activate Cas3. IAP is a negative regulator of Cas3 and is dominant over all positive regulators [1].
- Cas8 [cytosol]: level 1 if S_41 = 1 and not (S_14 = 1) or S_31 = 1 and not (S_14 = 1); otherwise 0
   inputs: cFLIP [cytosol] (inhibits), FADD [cytosol] (activates), Cas6 [cytosol] (activates)
   Cas6 and FADD can each independently activate cas8. cFlip is an inhibitor of cas8 and is dominant over both activators [1].
- Apoptosis [cytosol]: level 1 if S_20 = 1; otherwise 0
   inputs: DNADamageEvent [cytosol] (activates)
   DNADamageEvent activates Apoptosis.
- Cas6 [cytosol]: level 1 if S_27 = 1 and not (S_38 = 1); otherwise 0
   inputs: Cas3 [cytosol] (activates), IAP [cytosol] (inhibits)
   Cas3 is positive regulator of Cas6 and IAP is a negative regulator of Cas6 and is dominant over Cas3 [1].
- p53 [cytosol]: level 1 if S_20 = 1 and not (S_36 = 1) or S_18 = 1 and not (S_36 = 1); otherwise 0
   inputs: Mdm2 [cytosol] (inhibits), DNADamageEvent [cytosol] (activates), JNK [cytosol] (activates)
   DNADamageEvent and JNK each activate p53. Mdm2 inhibits p53 and is dominant over both activators [1].
- PI3K [cytosol]: level 1 if S_2 = 1; otherwise 0
   inputs: GFR [cytosol] (activates)
   GFR activates PI3K [1].
- BAD [cytosol]: level 1 if S_32 = 1 and not (S_23 = 1); otherwise 0
   inputs: AKT [cytosol] (inhibits), p53 [cytosol] (activates)
   BAD is activated by p53 and inactivated by AKT [1].
- APC [cytosol]: level 1 if S_39 = 1 and S_15 = 1 and S_7 = 1 and not (S_38 = 1); otherwise 0
   inputs: Cas9 [cytosol] (activates), IAP [cytosol] (inhibits), Mito [cytosol] (activates), Apaf1 [cytosol] (activates)
   Apaf1, Casp9 and Mito are all required to activate APC. IAP inhibits APC [1].
- Mdm2 [cytosol]: level 1 if S_32 = 1 or S_23 = 1; otherwise 0
   inputs: AKT [cytosol] (activates), p53 [cytosol] (activates)
   AKt and p53 each activate Mdm2 [1].
- Cas12 [cytosol]: level 1 if S_3 = 1; otherwise 0
   inputs: Cas7 [cytosol] (activates)
   Cas7 activates Cas12 [1].
- IAP [cytosol]: level 1 if S_22 = 1 and not (S_27 = 1 and S_31 = 1 or S_15 = 1); otherwise 0
   inputs: Cas3 [cytosol] (inhibits), NFkB [cytosol] (activates), Mito [cytosol] (inhibits), Cas6 [cytosol] (activates)
   NFkB activates IAP. Mito can inhibit IAP and Cas3 and Cas6 jointly inhibit IAP. All inhibitors are dominant over activators[1].
- Cas9 [cytosol]: level 1 if S_37 = 1 and not (S_23 = 1 or S_38 = 1) or S_27 = 1 and not (S_23 = 1 or S_38 = 1); otherwise 0
   inputs: AKT [cytosol] (inhibits), Cas3 [cytosol] (activates), IAP [cytosol] (inhibits), Cas12 [cytosol] (activates)
- BID [cytosol]: level 1 if S_18 = 1 and S_32 = 1 and not (S_24 = 1) or S_28 = 1 and S_32 = 1 and not (S_24 = 1); otherwise 0
   inputs: p53 [cytosol] (activates), Cas8 [cytosol] (activates), JNK [cytosol] (activates), BclX [cytosol] (inhibits)
   Cas8 and JNK are activators of BID but both require the presence of p53 to activate BID. BclX is an inhibitor of BID and is dominant over all activators [1].
- FADD [cytosol]: level 1 if S_13 = 1; otherwise 0
   inputs: TRADD [cytosol] (activates)
   TRADD activates FADD [1].